Organism: Escherichia coli K-12 MG1655
Source: EcoCyc 27.1

Steps:
1. a menaquinone + 5 H+ [in] + NADH [in] => 4 H+ [out] + a menaquinol + NAD+ [in] (EC 7.1.1; location: inner membrane (sensu Gram-negative Bacteria))
   enzyme: NADH:menaquinone oxidoreductase (H+-transporting), encoded by nuoB (b2287) + nuoC (b2286) + nuoE (b2285) + nuoF (b2284) + nuoG (b2283) + nuoI (b2281) + nuoN (b2276) + nuoM (b2277) + nuoL (b2278) + nuoK (b2279) + nuoJ (b2280) + nuoH (b2282) + nuoA (b2288); evidence: experimental, PMID 9063459, 27118783
2. a menaquinol + nitrate [in] + 2 H+ [in] => a menaquinone + nitrite [in] + H2O [in] + 2 H+ [out] (EC 1.7.5.1; location: inner membrane (sensu Gram-negative Bacteria))
   enzyme: menaquinol:nitrate oxidoreductase, encoded by narI (b1227) + narH (b1225) + narG (b1224); cofactors: heme b, [3Fe-4S] iron-sulfur cluster, bis(guanylyl molybdopterin cofactor), [4Fe-4S] iron-sulfur cluster; inhibited by 2-n-heptyl-4-hydroxyquinoline-N-oxide, stigmatellin, hydrogen cyanide, azide (competitive); evidence: experimental, PMID 4151408, 10464201, 6330027, 7047497
   enzyme: nitrate reductase, encoded by narV (b1465) + narZ (b1468) + narY (b1467); cofactors: heme b, bis(guanylyl molybdopterin cofactor), an iron-sulfur cluster; inhibited by 2-n-heptyl-4-hydroxyquinoline-N-oxide, azide, potassium cyanide, p-chloromercuribenzoate, Na+, K+; evidence: experimental, PMID 3311749, 2139607

Genes (19): nuoB, nuoC, nuoE, nuoF, nuoG, nuoI, nuoN, nuoM, nuoL, nuoK, nuoJ, nuoH, nuoA, narI, narH, narG, narV, narZ, narY

The pathway described above is: nitrate reduction VIII (dissimilatory)

Identifier: PWY0-1352
Synonyms: NADH to nitrate electron transfer
Pathway class: Anaerobic Respiration; Electron Transfer; Nitrate Reduction
Evidence: experimental
References: PMID 776172, 7565112

Summary:
In the anaerobic respiratory chain formed by NADH dehydrogenase and nitrate reductase the transfer of electrons from NADH to nitrate is coupled to the generation of a proton-motive force (H+/e- = 3) across the cytoplasmic membrane ([PMID 4385809, 5996, 776172] and see [PMID 9230919]).

E. coli K-12 contains two NADH dehydrogenases - energy conserving NDH-I (shown in this pathway) and NDH-II which does not contribute to the proton gradient; both enzymes appear to be involved in anaerobic nitrate respiration [PMID 7565112, 9063459]. By analogy to the related enzyme from mitochondria, NDH-I is thought to function as a proton pump translocating 4H+ per NADH oxidised (2e-) [H+/e- = 2] however a lower ratio of 3H+/2e- has also been proposed [PMID 8892824, 22392981]. Nitrate induces the expression of the nuo operon (encoding NDH-I) in a NarL dependent manner [PMID 7565112]

E. coli K-12 also contains two energy conserving (H+/e- = 1) nitrate reductases. Expression of nitrate reductase A (NRA) occurs in response to high levels of nitrate in the environment whereas expression of nitrate reductase Z (NRZ) is not dependent on nitrate levels or anaerobiosis ([PMID 10464201] and see [PMID 7747940]).

Quinones are the obligate redox carriers during anaerobic nitrate respiration; the concentration of menaquinone increases in cells grown anaerobically with nitrate while the concentration of ubiquinone decreases (as compared with cells grown aerobically) [PMID 195602]. Nitrate reductase A can use both menaquinol (shown in this pathway) and ubiquinol as electron donors [PMID 2204318, 1444716]. In anaerobic growth with nitrate the major quinone is demethylmenaquinone (DMK) [PMID 2849923]; an E. coli strain containing only demethylmenaquinone is unable to grow with nitrate as terminal reductase [PMID 1444716].
